Pathway figure: A working model for the regulation of SPL7 function
Paper: Functional characterisation of Arabidopsis SPL7 conserved protein domains suggests novel regulatory mechanisms in the Cu deficiency response. Antoni Garcia-Molina, et al. BMC Plant Biol. 2014;14:231. PMC4158090, F8

Caption: A working model for the regulation of SPL7 function. Cu supply depends on extracellular input and mobilization from intracellular stores via selective Cu-transport proteins, COPT. Acquired Cu is complexed by a set of metallochaperones, like CCH and ATX1, and delivered to specific targets. As main orchestrator of the Cu starvation response, SPL7 may be among these targets in order to become or remain repressed in the presence of sufficient Cu. This may be achieved through a direct interaction with delivered Cu resulting in an inability of SPL7 to bind to CuRE motifs in the promoter regions of its targets genes (1). In addition or alternatively, proteolytic processing of ER membrane-tethered SPL7 may be repressed in the presence of Cu (2). As a consequence, activation of SPL7 in response to Cu-deficiency may thus result from a relief of these repression mechanisms. Furthermore, ER stress caused by a failure to fulfil the demand for Cu of proteins involved in the secretory pathway, may actively promote the release of the membrane-bound SPL7 (3). Finally, a precocious dimerization to modulate the Cu deficiency response as the amount of released SPL7 continues to raise may prevent SPL7 from entering the nucleus either due to NLS masking or exceeding the size exclusion limit of the nuclear pore (4).
